Pathway figure: Signaling pathways involved in cellular response to implant materials
Paper: Implant Surface Design Regulates Mesenchymal Stem Cell Differentiation and Maturation. B.D. Boyan, et al. Adv Dent Res. 2016 Mar;28(1):10-17. PMC4772337, F2

Caption: Signaling pathways involved in cellular response to implant materials. Integrins are transmembrane receptors that aid in attachment and contribute to differentiation of mesenchymal stem cells on implant surfaces. BMPs and Wnts are important proteins involved in the osteoblastic differentiation pathway. As cells differentiate and mature and bone is formed, local factors are secreted, such as OCN, OPG, BMPs, VEGF, and FGF2.
